1B. Retinoic acid receptors
Class: nuclear hormone receptor

Members:
1. Retinoic acid receptor-α: RARA (retinoic acid receptor alpha)
2. Retinoic acid receptor-β: RARB (retinoic acid receptor beta)
3. Retinoic acid receptor-γ: RARG (retinoic acid receptor gamma)